1,2-dioctanoyl-sn-glycero-3-phospho-(1-D-myo-inositol-3-phosphate) + H2O = 1,2-dioctanoyl-sn-glycero-3-phospho-(1D-myo-inositol) + phosphate
Rhea reaction RHEA:42328

Left side:
- 1,2-dioctanoyl-sn-glycero-3-phospho-(1-D-myo-inositol-3-phosphate) [1,2-dioctanoyl-sn-glycero-3-phospho-(1'-D-myo-inositol-3'-phosphate)(3−)]: CHEBI:78934; formula C25H45O16P2, charge -3; SMILES CCCCCCCC(=O)OC[C@H](COP(=O)([O-])O[C@@H]1[C@H](O)[C@H](OP(=O)([O-])[O-])[C@@H](O)[C@H](O)[C@H]1O)OC(=O)CCCCCCC
- H2O [water]: CHEBI:15377; formula H2O, charge 0; SMILES O
Right side:
- 1,2-dioctanoyl-sn-glycero-3-phospho-(1D-myo-inositol) [1,2-dioctanoyl-sn-glycero-3-phospho-1D-myo-inositol(1−)]: CHEBI:65221; formula C25H46O13P, charge -1; SMILES CCCCCCCC(=O)OC[C@H](COP(=O)([O-])O[C@@H]1[C@H](O)[C@H](O)[C@@H](O)[C@H](O)[C@H]1O)OC(=O)CCCCCCC
- phosphate [hydrogenphosphate]: CHEBI:43474; formula HO4P, charge -2; SMILES O=P([O-])([O-])O
Reaction SMILES (left to right): CCCCCCCC(=O)OC[C@H](COP(=O)([O-])O[C@@H]1[C@H](O)[C@H](OP(=O)([O-])[O-])[C@@H](O)[C@H](O)[C@H]1O)OC(=O)CCCCCCC.[H]O[H]>>CCCCCCCC(=O)OC[C@H](COP(=O)([O-])O[C@@H]1[C@H](O)[C@H](O)[C@@H](O)[C@H](O)[C@H]1O)OC(=O)CCCCCCC.O=P([O-])([O-])O
Status: approved, chemically balanced.
Gene Ontology function: GO:0004438 phosphatidylinositol-3-phosphate phosphatase activity
Specific form of: a 1,2-diacyl-sn-glycero-3-phospho-(1D-myo-inositol-3-phosphate) + H2O = a 1,2-diacyl-sn-glycero-3-phospho-(1D-myo-inositol) + phosphate (RHEA:12316)

Enzymes curated in Swiss-Prot (28 proteins, 11 organisms):
- Homo sapiens (Human): MTM1, Myotubularin (Q13496; experimental; PMID:12646134); MTMR1, Phosphatidylinositol-3-phosphate phosphatase MTMR1 (Q13613; experimental; PMID:11733541); MTMR2, Phosphatidylinositol-3,5-bisphosphate 3-phosphatase MTMR2 (Q13614; physiological direction left-to-right; experimental; PMID:11733541, PMID:21372139); MTMR3, Phosphatidylinositol-3,5-bisphosphate 3-phosphatase MTMR3 (Q13615; experimental; PMID:12646134); MTMR4, Phosphatidylinositol-3,5-bisphosphate 3-phosphatase MTMR4 (Q9NYA4; physiological direction left-to-right; experimental; PMID:11302699, PMID:20736309); MTMR6, Phosphatidylinositol-3,5-bisphosphate 3-phosphatase MTMR6 (Q9Y217; experimental; PMID:12646134)
- Mycobacterium tuberculosis (strain ATCC 25618 / H37Rv): ptpB, Triple specificity protein phosphatase PtpB (I6WXK4; physiological direction left-to-right; experimental; PMID:17584180)
- Bos taurus (Bovine): MTMR2, Phosphatidylinositol-3,5-bisphosphate 3-phosphatase MTMR2 (A6QLT2; physiological direction left-to-right; by similarity); MTM1, Myotubularin (A6QLT4; by similarity)
- Caenorhabditis elegans: mtm-6, Phosphatidylinositol-3,5-bisphosphate 3-phosphatase MTMR6 (G5ED68; by similarity); mtm-3, Phosphatidylinositol-3,5-bisphosphate 3-phosphatase MTMR3 (Q22712; by similarity); mtm-1, Phosphatidylinositol-3,5-bisphosphate 3-phosphatase mtm-1 (Q9N589; by similarity)
- Danio rerio (Zebrafish) (Brachydanio rerio): mtmr2, Phosphatidylinositol-3,5-bisphosphate 3-phosphatase MTMR2 (A0JMK5; physiological direction left-to-right; by similarity)
- Gallus gallus (Chicken): MTMR2, Phosphatidylinositol-3,5-bisphosphate 3-phosphatase MTMR2 (Q5ZIV1; physiological direction left-to-right; by similarity)
- Mus musculus (Mouse): Mtmr3, Phosphatidylinositol-3,5-bisphosphate 3-phosphatase MTMR3 (Q8K296; by similarity); Mtmr6, Phosphatidylinositol-3,5-bisphosphate 3-phosphatase MTMR6 (Q8VE11; by similarity); Mtmr4, Phosphatidylinositol-3,5-bisphosphate 3-phosphatase MTMR4 (Q91XS1; physiological direction left-to-right; by similarity); Mtmr1, Phosphatidylinositol-3-phosphate phosphatase MTMR1 (Q9Z2C4; by similarity); Mtm1, Myotubularin (Q9Z2C5; by similarity); Mtmr2, Phosphatidylinositol-3,5-bisphosphate 3-phosphatase MTMR2 (Q9Z2D1; physiological direction left-to-right; by similarity)
- Pongo abelii (Sumatran orangutan) (Pongo pygmaeus abelii): MTM1, Myotubularin (Q5R9S3; by similarity); MTMR2, Phosphatidylinositol-3,5-bisphosphate 3-phosphatase MTMR2 (Q5REB9; physiological direction left-to-right; by similarity)
- Rattus norvegicus (Rat): Mtmr6, Phosphatidylinositol-3,5-bisphosphate 3-phosphatase MTMR6 (A0A0G2JXT6; by similarity); Mtmr3, Phosphatidylinositol-3,5-bisphosphate 3-phosphatase MTMR3 (Q5PQT2; by similarity); Mtm1, Myotubularin (Q6AXQ4; by similarity)
- Xenopus laevis (African clawed frog): mtm1, Myotubularin (Q52KU6; by similarity); mtmr4, Phosphatidylinositol-3,5-bisphosphate 3-phosphatase MTMR4 (Q7ZXF1; physiological direction left-to-right; by similarity)
- Xenopus tropicalis (Western clawed frog) (Silurana tropicalis): mtm1, Myotubularin (Q5EB32; by similarity)

Literature: PMID:17584180, PMID:10900271, PMID:15247229, PMID:11733541, PMID:12646134, PMID:21372139
